Possible Homo sapiens genes, matched automatically to the figure's text: MDM2, GADD45A, DDB2, BAX, FANCC, SCO2, MSH2, PML, SESN2, TIGAR

Caption: Summary of the p53 pathway. Under normal conditions, the major negative regulator, MDM2, binds to p53 and inhibits its transcriptional activity. In response to various stress signals, including oncogenic stress, hypoxia, ribosomal stress, DNA damage, telomere erosion and others, p53 can be activated, principally through abrogating MDM2 inhibition, and transcriptionally induces the expression of an array of target genes leading to different cellular outcomes. Three representative target genes dictating each cell fate are listed.
Paper: Battle Against Cancer: An Everlasting Saga of p53. Qian Hao, et al. Int J Mol Sci. 2014 Dec;15(12):22109-22127. PMC4284697, Figure 1
Pathway figure: Summary of the p53 pathway
